Organism: Mus musculus
Source: CORUM
Purification: two hybrid;  coimmunoprecipitation;  affinity chromatography technologies
Reference: PMID 8855229

Subunits (3):
- Ncoa1 (nuclear receptor coactivator 1): Nuclear receptor coactivator 1 
- Crebbp (CREB binding protein): CREB-binding protein 
- Ep300 (E1A binding protein p300): Putative uncharacterized protein

Complex: Src1-Ep300-Crebbp complex
Functions: positive regulation of transcription, DNA-templated; receptor regulator activity; signaling
